Organism: Homo sapiens

Ligands in cell-cell communication lists:
Acetylcholine (made or released through CHAT): listed by CellPhoneDB v5; Signaling by Acetylcholine; ligand-receptor

Receptor: CHRNA3+CHRNB2+CHRNA5